Regulator: lofexidine
Type: chemical
Organism: Homo sapiens
Identifier: CHEBI:51368

Targets:
1. lofexidine (chemical) up-regulates the activity of ADRA2A by chemical activation. PMID 22341244
2. lofexidine (chemical) up-regulates the activity of ADRA2B by chemical activation. PMID 22341244
3. lofexidine (chemical) up-regulates the activity of ADRA2C by chemical activation. PMID 22341244